One subsystem of Moore2023 - Gloeocapsopsis dulcis model  (BioModels MODEL2303050001), a genome-scale metabolic model of Gloeocapsopsis dulcis: 16 reactions.
The model assigns no subsystems; reactions are grouped by the KEGG pathway of their KEGG reaction, so a group may be only a fragment of its pathway.

reaction | equation | compartment | EC | gene rule | PMID
ATP:pantothenate 4'-phosphotransferase | ATP + N-Pantothenoylcysteine -> ADP + H+ + (R)-4'-Phosphopantothenoyl-L-cysteine | cytosol | 2.7.1.33 | - | -
N-[(R)-4'-Phosphopantothenoyl]-L-cysteine carboxy-lyase | H+ + (R)-4'-Phosphopantothenoyl-L-cysteine -> CO2 + Phosphopantetheine | cytosol | 4.1.1.36 | - | -
ATP:pantetheine-4'-phosphate adenylyltransferase | ATP + Phosphopantetheine -> PPi + Dephospho-CoA | cytosol | 2.7.7.3 | - | -
ATP:dephospho-CoA 3'-phosphotransferase | ATP + Dephospho-CoA -> ADP + CoA + H+ | cytosol | 2.7.1.24 | - | -
ATP:pantothenate 4'-phosphotransferase | ATP + Pantetheine -> ADP + H+ + Phosphopantetheine | cytosol | 2.7.1.33, 2.7.1.34 | - | -
L-Valine:2-oxoglutarate aminotransferase | 2-Oxoglutarate + L-Valine <-> L-Glutamate + 3-Methyl-2-oxobutanoate | cytosol | 2.6.1.42, 2.6.1.6 | - | -
5,10-Methylenetetrahydrofolate:3-methyl-2-oxobutanoate hydroxymethyltransferase | H2O + 3-Methyl-2-oxobutanoate + 5-10-Methylenetetrahydrofolate <-> Tetrahydrofolate + 2-Dehydropantoate | cytosol | 2.1.2.11 | - | -
(R)-Pantoate:NADP+ 2-oxidoreductase | NADP + Pantoate <-> NADPH + H+ + 2-Dehydropantoate | cytosol | 1.1.1.169 | - | -
CoA:apo-[acyl-carrier-protein] pantetheinephosphotransferase | CoA + apo-ACP <-> Adenosine 3-5-bisphosphate + ACP | cytosol | 2.7.8.-, 2.7.8.7 | - | -
2,3-Dihydroxy-3-methylbutanoate:NADP+ oxidoreductase (isomerizing) | NADPH + H+ + ALCTT <-> NADP + 2,3-Dihydroxy-isovalerate | cytosol | 1.1.1.86 | - | -
2,3-Dihydroxy-3-methylbutanoate hydro-lyase | 2,3-Dihydroxy-isovalerate -> H2O + 3-Methyl-2-oxobutanoate | cytosol | 4.2.1.9 | - | -
L-aspartate 1-carboxy-lyase (beta-alanine-forming) | L-Aspartate + H+ -> CO2 + beta-Alanine | cytosol | 4.1.1.11, 4.1.1.15 | - | -
(R)-Pantoate:beta-alanine ligase (AMP-forming) | ATP + beta-Alanine + Pantoate -> PPi + AMP + 2 H+ + PAN | cytosol | 6.3.2.1 | - | -
ATP:pantothenate 4'-phosphotransferase | ATP + PAN -> ADP + H+ + 4-phosphopantothenate | cytosol | 2.7.1.33 | - | -
(R)-4'-Phosphopantothenate:L-cysteine ligase | ATP + L-Cysteine + 4-phosphopantothenate -> PPi + AMP + 2 H+ + (R)-4'-Phosphopantothenoyl-L-cysteine | cytosol | 6.3.2.5, 6.3.2.51 | - | -
(R)-4'-Phosphopantothenate:L-cysteine ligase | CTP + L-Cysteine + 4-phosphopantothenate -> PPi + CMP + 2 H+ + (R)-4'-Phosphopantothenoyl-L-cysteine | cytosol | 6.3.2.5 | - | -

Subsystem: Pantothenate and CoA biosynthesis